CPS_4612 regulon
Colwellia psychrerythraea 34H, RegPrecise 3

Biological process: Metabolite transport
Regulator family: GntR/MocR
Regulator locus tag: CPS_4612
Regulog: CPS_4612 - Alteromonadales
Regulator type: Transcription factor
Size: 1 genes in 1 operons
Method: comparative genomics reconstruction; positions are relative to the first gene's start codon

Regulated operons:
- PF00892. Site: AACTGTATAGG-(14)-TTTTGTATATG at -370 (score 8.4). Genes: PF00892 (CPS_4613): Permease of the drug/metabolite transporter (DMT) superfamily.
